NADH-ubiquinone oxidoreductase chain 2
KEGG ortholog K03879
Symbol: ND2
EC: 7.1.1.2

[Reactions catalysed]
  Ubiquinone + NADH + H+ + 4 H+ <=> Ubiquinol + NAD+ + 4 H+ (R11945)
  Ubiquinol + Acceptor <=> Ubiquinone + Reduced acceptor (R02166)

[Pathways]
  Oxidative phosphorylation (map00190)
  Metabolic pathways (map01100)
  Thermogenesis (map04714)
  Retrograde endocannabinoid signaling (map04723)
  Alzheimer disease (map05010)
  Parkinson disease (map05012)
  Amyotrophic lateral sclerosis (map05014)
  Huntington disease (map05016)
  Prion disease (map05020)
  Pathways of neurodegeneration - multiple diseases (map05022)
  Chemical carcinogenesis - reactive oxygen species (map05208)
  Diabetic cardiomyopathy (map05415)

[Modules]
  NADH:ubiquinone oxidoreductase, mitochondria (M00142)

[Diseases]
  Leber hereditary optic atrophy (H00068)
  Mitochondrial complex I deficiency (H00473)

[Functional classification]
  KEGG Orthology (KO) > Brite Hierarchies > Protein families: genetic information processing > Mitochondrial biogenesis
  Enzymes > 7. Translocases > 7.1  Catalysing the translocation of protons > 7.1.1  Linked to oxidoreductase reactions > 7.1.1.2  NADH:ubiquinone reductase (H+-translocating)
  Mitochondrial biogenesis > Mitochondrial DNA transcription, translation, and replication factors > Mitochondrial DNA-encoded proteins > Mitochondrial respiratory chain complex I

[Genes in model organisms]
  Homo sapiens (human): MT-ND2
  Mus musculus (house mouse): mt-Nd2
  Drosophila melanogaster (fruit fly): ND2
  Caenorhabditis elegans (nematode): ND2
  Arabidopsis thaliana (thale cress): AT2G07689, nad2
  Rattus norvegicus (rat): mt-Nd2
  Danio rerio (zebrafish): mt-nd2
  Oryza sativa japonica (Japanese rice): nad2

[Cross-references]
  GO: 0008137
  TC: 3.D.1.6

[References]
  Wise CA et al. Departure from neutrality at the mitochondrial NADH dehydrogenase subunit 2 gene in humans, but not in chimpanzees. Genetics 148:409-21 (1998) PMID:9475751
